MNXR166558: dihydroorotate dehydrogenase (quinone)

Reaction: a ubiquinone (MNXM1088977) + (S)-dihydroorotate (MNXM252) = a ubiquinol (MNXM1088978) + orotate (MNXM235)
Not balanced or not checked.
Compounds:
- a ubiquinone (MNXM1088977; rheaP:9565)
- (S)-dihydroorotate (MNXM252; chebi:30864), C5H5N2O4, charge -1, SMILES O=C1C[C@@H](C(=O)[O-])NC(=O)N1
- a ubiquinol (MNXM1088978; rheaP:9566)
- orotate (MNXM235; chebi:30839), C5H3N2O4, charge -1, SMILES O=C1C=C(C(=O)[O-])NC(=O)N1
EC numbers: 1.3.5.2 (dihydroorotate dehydrogenase (quinone))

The same reaction in each source database:
- Rhea 28691: (S)-dihydroorotate + a ubiquinone = orotate + a ubiquinol
